Dnaja1 (MGI:MGI:1270129)
GO-CAM causal activity model. Organism: Mus musculus.

Annotated activities:
- Dnaja1 has low-density lipoprotein particle receptor binding [PMID 15082773]
- Dnaja1 acts causally upstream of or within spermatogenesis [PMID 15660130]
- Dnaja1 acts causally upstream of or within androgen receptor signaling pathway [PMID 15660130]
- Dnaja1 acts causally upstream of or within flagellated sperm motility [PMID 15660130]